Prl (MGI:MGI:97762)
Organism: Mus musculus
Type: Gene Ontology causal activity model

Annotated activities:
- Prl has hormone activity [author statement supported by traceable reference: PMID 12147240]
- Prl acts causally upstream of or within positive regulation of receptor signaling pathway via JAK-STAT [genetic interaction: PMID 12388746]
- Prl acts causally upstream of or within maternal behavior [genetic interaction: PMID 23071095]
- Prl acts causally upstream of or within regulation of receptor signaling pathway via JAK-STAT [direct assay: PMID 12147240]
- Prl acts causally upstream of or within positive regulation of cell population proliferation [genetic interaction: PMID 9247268]
- Prl acts causally upstream of or within mammary gland development (results in development of mammary gland) [genetic interaction: PMID 18425773]
- Prl has prolactin receptor binding [sequence orthology: GO_REF:0000008]
Other statements:
- Prl (located in secretory granule (part of pituitary gland; part of prolactin secreting cell)) [direct assay: PMID 9247267]
- Prl (located in secretory granule) [direct assay: PMID 16219686]